Methoxychlor
Capra, Comparative Toxicogenomics Database, MeSH D008731

Methoxychlor results in decreased activity of protein:
- GSR (PMID 11753474)

Interactions in context:
- Ascorbic Acid inhibits the reaction [Methoxychlor results in decreased activity of GSR protein] (PMID 11753474)
